Curated chemical-gene interactions, Comparative Toxicogenomics Database
Organism: Homo sapiens

The compound results in increased phosphorylation of protein:
- JUN (PMID 21408619)

Compound: streptolysin O (MeSH C025964)
